Folding of actin by CCT/TriC

Organism: Homo sapiens
Source: Reactome R-HSA-390450; GO: protein folding (GO:0006457)

Parent pathway: Cooperation of Prefoldin and TriC/CCT in actin and tubulin folding

Nucleotide-independent transfer of beta-actin from prefoldin to CCT occurs when prefoldin binds to CCT (Vainberg et al., 1998). Following ATP- dependent folding within CCT (Gao et al., 1992), beta-actin is released as a soluble, monomeric protein.
References, PMID: 9630229, 1351421, 8104191

Steps in order:

(1) Exchange of ADP for ATP in CCT/TriC:actin complex
The interaction between CCT and unfolded target proteins is thought to occur when CCT is in its ADP-bound state. ADP is then exchanged for ATP in CCT.
Inputs: CCT/TRiC:ADP:actin + 8 ATP
Outputs: CCT/TRiC:ATP:actin + 8 ADP
Takes place in: cytosol
Where:
  CCT/TRiC:ADP:actin = complex of CCT/TRiC:ADP, ACTB
  CCT/TRiC:ADP = complex of CCT8, CCT4, TCP1, 8 ADP, CCT7, CCT3, CCT6, CCT5, CCT2
  CCT6 = any of CCT6A, CCT6B
  CCT/TRiC:ATP:actin = complex of ACTB, CCT/TriC:ATP
  CCT/TriC:ATP = complex of CCT8, CCT4, TCP1, CCT7, CCT3, CCT6, CCT5, CCT2, 8 ATP
References, PMID: 9153422, 7909354
Follows, from another pathway: Actin/tubulin:prefoldin complex associates with CCT/TriC (in Prefoldin mediated transfer of substrate to CCT/TriC)
Next: step 2

(2) Hydrolysis of ATP and release of folded actin from CCT/TriC
TriC/CCT-mediated beta-actin folding involves rapid ATP-independent formation of a binary complex, followed by a slower ATP-dependent release of the native product (Gao et al., 1992). Group II chaperonins enclose substrate proteins following substrate binding through the formation of a "built- in" lid over the central cavity. Upon ATP binding, lid formation is triggered by the transition state of ATP hydrolysis (Meyer, et al., 2003).
Inputs: CCT/TRiC:ATP:actin
Outputs: CCT/TRiC:ADP + 8 Pi + ACTB
Takes place in: cytosol
References, PMID: 12732144, 1351421

Members (10): ACTB, CCT2, CCT3, CCT4, CCT5, CCT6A, CCT6B, CCT7, CCT8, TCP1